SynGO synapse annotation of Arhgap12
GO-CAM causal activity model. Organism: Rattus norvegicus.
Rationale: Figure 2: ARHGAP12 negatively regulates spine morphology. "Compared to neurons expressing GFP alone, Arhgap12-overexpressing CA1 pyramidal neurons displayed a significant decrease in both spine density and volume ... In addition, we found that elevated ARHGAP12 levels significantly increased the percentage of immature spines in CA1 neurons. These observations are consistent with experiments in which reduced Rac1 activity has been coupled to reduced spine density and size (Haditsch et al., 2009)." Figure 6: ARHGAP12 regulates synaptic structure and function via distinct domains. "compared the effects of regulating dendritic spine morphology between ARHGAP12 WT and two mutants, Arhgap12_R596Q and Arhgap12_Δ1-156aa. Spine structure analysis revealed that expression of the Arhgap12_R596Q mutant in CA1 pyramidal neurons failed to mimic the phenotype observed by expressing Arhgap12 WT, namely, decreased spine density and volume compared to GFP control ... These data indicate that the GAP activity of ARHGAP12, but not its interaction with CIP4, is required to regulate dendritic spine morphology.". Experimental description: M&M: "Rats were used at E18 or postnatal day 6 (P6) for primary neuronal cultures or organotypic hippocampal slices, respectively"

Annotated activities:
1. activity of Arhgap12 [cell-based assay, microscopy, over expression analysis: PMID 26854232]
   part of: regulation of postsynapse assembly (occurs in glutamatergic synapse (part of hippocampal formation)) [PMID 26854232]

Gene products: Arhgap12